Tjp3 (MGI:MGI:1351650)
Organism: Mus musculus
Type: Gene Ontology causal activity model

Annotated activities:
- Tjp3 acts causally upstream of or within regulation of G1/S transition of mitotic cell cycle [PMID 21411630]
- Tjp3 has protein binding; input Ccnd1 [PMID 21411630]
Other statements:
- Tjp3 (located in apical plasma membrane (part of intestine epithelium; part of intestinal epithelial cell)) [PMID 14622136]
- Tjp3 (located in bicellular tight junction (part of intestinal epithelial cell; part of intestine epithelium)) [PMID 14622136]
- Tjp3 (located in cell surface) [GO_REF:0000008]
- bicellular tight junction (part of intestine epithelium) [PMID 17000770]